Ortholog: quinone-modifying oxidoreductase, subunit QmoB
KEGG ortholog K16886
Symbol: qmoB

Functional classification:
KEGG Orthology (KO) > Not Included in Pathway or Brite > Unclassified: metabolism > Energy metabolism

Cross-references:
COG: COG1148 COG1908

References:
Falkenby LG et al. Quantitative proteomics of Chlorobaculum tepidum: insights into the sulfur metabolism of a phototrophic green sulfur bacterium. FEMS Microbiol Lett 323:142-50 (2011) doi:10.1111/j.1574-6968.2011.02370.x
Gregersen LH et al. Mechanisms and evolution of oxidative sulfur metabolism in green sulfur bacteria. Front Microbiol 2:116 (2011) doi:10.3389/fmicb.2011.00116
